A KEGG ortholog group

[Pathways]
  Viral life cycle - HIV-1 (map03250)
  Virion - Human immunodeficiency virus (map03260)
  Calcium signaling pathway (map04020)
  Cytokine-cytokine receptor interaction (map04060)
  Viral protein interaction with cytokine and cytokine receptor (map04061)
  Chemokine signaling pathway (map04062)
  Endocytosis (map04144)
  Axon guidance (map04360)
  Leukocyte transendothelial migration (map04670)
  Intestinal immune network for IgA production (map04672)
  Regulation of actin cytoskeleton (map04810)
  Human cytomegalovirus infection (map05163)
  Human immunodeficiency virus 1 infection (map05170)
  Pathways in cancer (map05200)

[Diseases]
  WHIM syndrome (H00097)

[Functional classification]
  KEGG Orthology (KO) > Brite Hierarchies > Protein families: signaling and cellular processes > G protein-coupled receptors
  KEGG Orthology (KO) > Brite Hierarchies > Protein families: signaling and cellular processes > Cytokine receptors
  KEGG Orthology (KO) > Brite Hierarchies > Protein families: signaling and cellular processes > CD molecules
  G protein-coupled receptors > Rhodopsin family > Chemokine > CXC Chemokine
  Cytokine receptors > Chemokine receptors > CXC Chemokine
  CD molecules > Proteins

The ortholog described above: C-X-C chemokine receptor type 4
KEGG ortholog K04189
Symbol: CXCR4, CD184

[Genes in model organisms]
  Homo sapiens (human): CXCR4
  Mus musculus (house mouse): Cxcr4
  Rattus norvegicus (rat): Cxcr4
  Danio rerio (zebrafish): cxcr4b, cxcr4a

[Cross-references]
  GO: 0016494
  TC: 9.A.14.13.17

[References]
  Jazin EE et al. A proposed bovine neuropeptide Y (NPY) receptor cDNA clone, or its human homologue, confers neither NPY binding sites nor NPY responsiveness on transfected cells. Regul Pept 47:247-58 (1993) PMID:8234909
